remimazolam
Mus musculus, Comparative Toxicogenomics Database, MeSH C522201

Remimazolam affects the phosphorylation of protein:
- Mapt (PMID 35940321)

Effects on cell and tissue processes:
- remimazolam results in increased long-term memory, in Brain (PMID 35940321)
- remimazolam results in increased negative regulation of phosphatase activity, in Brain (PMID 35940321)
- remimazolam results in decreased short-term memory, in Brain (PMID 35940321)
